Ergocornine
KEGG compound C09162

Properties:
* Formula: C31H39N5O5
* Exact mass: 561.2951
* Mol weight: 561.67

Classification:
* Phytochemical compounds > Alkaloids > Alkaloids derived from tryptophan and anthranilic acid > Indole alkaloids
* Natural toxins > Fungal toxins > Mycotoxins > Ergot alkaloids

Cross-references:
* CAS: 564-36-3
* PubChem: 11354
* KNApSAcK: C00001719
* NIKKAJI: J14.844J
